MNXR187616: reaction in the MetaNetX namespace

Reaction: 18-carboxy candicinolide + 2 Oxidized-ferredoxins + H2O = 18-oxo candicinolide + H(+) + 2 Reduced-ferredoxins + O2
Mass and charge balanced.

The same reaction in each source database:
- ModelSEED rxn47758: O2 + H+ + 2 Reduced-ferredoxins + 18-oxo candicinolide = H2O + 2 Oxidized-ferredoxins + 18-carboxy candicinolide
